Target: TRIM49B
Organism: Homo sapiens
Identifier: A6NDI0
Protein name: Putative tripartite motif-containing protein 49B

Regulation collected from pathway and interaction resources:
BIRC6+RPS27A complex activates TRIM49B [SIGNOR; PMID 34199813]
BIRC6+UBA52 complex activates TRIM49B [SIGNOR; PMID 34199813]
BIRC6+UBB complex activates TRIM49B [SIGNOR; PMID 34199813]
BIRC6+UBC complex activates TRIM49B [SIGNOR; PMID 34199813]
RPS27A+UBE2A complex activates TRIM49B [SIGNOR; PMID 34199813]
RPS27A+UBE2B complex activates TRIM49B [SIGNOR; PMID 34199813]
RPS27A+UBE2C complex activates TRIM49B [SIGNOR; PMID 34199813]
RPS27A+UBE2D1 complex activates TRIM49B [SIGNOR; PMID 34199813]
RPS27A+UBE2D2 complex activates TRIM49B [SIGNOR; PMID 34199813]
RPS27A+UBE2D3 complex activates TRIM49B [SIGNOR; PMID 34199813]
RPS27A+UBE2D4 complex activates TRIM49B [SIGNOR; PMID 34199813]
RPS27A+UBE2E1 complex activates TRIM49B [SIGNOR; PMID 34199813]
RPS27A+UBE2E2 complex activates TRIM49B [SIGNOR; PMID 34199813]
RPS27A+UBE2E3 complex activates TRIM49B [SIGNOR; PMID 34199813]
RPS27A+UBE2G1 complex activates TRIM49B [SIGNOR; PMID 34199813]
RPS27A+UBE2G2 complex activates TRIM49B [SIGNOR; PMID 34199813]
RPS27A+UBE2H complex activates TRIM49B [SIGNOR; PMID 34199813]
RPS27A+UBE2I complex activates TRIM49B [SIGNOR; PMID 34199813]
RPS27A+UBE2J1 complex activates TRIM49B [SIGNOR; PMID 34199813]
RPS27A+UBE2J2 complex activates TRIM49B [SIGNOR; PMID 34199813]
RPS27A+UBE2K complex activates TRIM49B [SIGNOR; PMID 34199813]
RPS27A+UBE2L3 complex activates TRIM49B [SIGNOR; PMID 34199813]
RPS27A+UBE2L5 complex activates TRIM49B [SIGNOR; PMID 34199813]
RPS27A+UBE2L6 complex activates TRIM49B [SIGNOR; PMID 34199813]
RPS27A+UBE2M complex activates TRIM49B [SIGNOR; PMID 34199813]
RPS27A+UBE2N complex activates TRIM49B [SIGNOR; PMID 34199813]
RPS27A+UBE2NL complex activates TRIM49B [SIGNOR; PMID 34199813]
RPS27A+UBE2Q1 complex activates TRIM49B [SIGNOR; PMID 34199813]
RPS27A+UBE2Q2 complex activates TRIM49B [SIGNOR; PMID 34199813]
RPS27A+UBE2R2 complex activates TRIM49B [SIGNOR; PMID 34199813]
RPS27A+UBE2S complex activates TRIM49B [SIGNOR; PMID 34199813]
RPS27A+UBE2T complex activates TRIM49B [SIGNOR; PMID 34199813]
RPS27A+UBE2U complex activates TRIM49B [SIGNOR; PMID 34199813]
RPS27A+UBE2V1 complex activates TRIM49B [SIGNOR; PMID 34199813]
RPS27A+UBE2V2 complex activates TRIM49B [SIGNOR; PMID 34199813]
RPS27A+UBE2W complex activates TRIM49B [SIGNOR; PMID 34199813]
RPS27A+UBE2Z complex activates TRIM49B [SIGNOR; PMID 34199813]
UBA52+UBE2A complex activates TRIM49B [SIGNOR; PMID 34199813]
UBA52+UBE2B complex activates TRIM49B [SIGNOR; PMID 34199813]
UBA52+UBE2C complex activates TRIM49B [SIGNOR; PMID 34199813]
UBA52+UBE2D1 complex activates TRIM49B [SIGNOR; PMID 34199813]
UBA52+UBE2D2 complex activates TRIM49B [SIGNOR; PMID 34199813]
UBA52+UBE2D3 complex activates TRIM49B [SIGNOR; PMID 34199813]
UBA52+UBE2D4 complex activates TRIM49B [SIGNOR; PMID 34199813]
UBA52+UBE2E1 complex activates TRIM49B [SIGNOR; PMID 34199813]
UBA52+UBE2E2 complex activates TRIM49B [SIGNOR; PMID 34199813]
UBA52+UBE2E3 complex activates TRIM49B [SIGNOR; PMID 34199813]
UBA52+UBE2G1 complex activates TRIM49B [SIGNOR; PMID 34199813]
UBA52+UBE2G2 complex activates TRIM49B [SIGNOR; PMID 34199813]
UBA52+UBE2H complex activates TRIM49B [SIGNOR; PMID 34199813]
UBA52+UBE2I complex activates TRIM49B [SIGNOR; PMID 34199813]
UBA52+UBE2J1 complex activates TRIM49B [SIGNOR; PMID 34199813]
UBA52+UBE2J2 complex activates TRIM49B [SIGNOR; PMID 34199813]
UBA52+UBE2K complex activates TRIM49B [SIGNOR; PMID 34199813]
UBA52+UBE2L3 complex activates TRIM49B [SIGNOR; PMID 34199813]
UBA52+UBE2L5 complex activates TRIM49B [SIGNOR; PMID 34199813]
UBA52+UBE2L6 complex activates TRIM49B [SIGNOR; PMID 34199813]
UBA52+UBE2M complex activates TRIM49B [SIGNOR; PMID 34199813]
UBA52+UBE2N complex activates TRIM49B [SIGNOR; PMID 34199813]
UBA52+UBE2NL complex activates TRIM49B [SIGNOR; PMID 34199813]
UBA52+UBE2Q1 complex activates TRIM49B [SIGNOR; PMID 34199813]
UBA52+UBE2Q2 complex activates TRIM49B [SIGNOR; PMID 34199813]
UBA52+UBE2R2 complex activates TRIM49B [SIGNOR; PMID 34199813]
UBA52+UBE2S complex activates TRIM49B [SIGNOR; PMID 34199813]
UBA52+UBE2T complex activates TRIM49B [SIGNOR; PMID 34199813]
UBA52+UBE2U complex activates TRIM49B [SIGNOR; PMID 34199813]
UBA52+UBE2V1 complex activates TRIM49B [SIGNOR; PMID 34199813]
UBA52+UBE2V2 complex activates TRIM49B [SIGNOR; PMID 34199813]
UBA52+UBE2W complex activates TRIM49B [SIGNOR; PMID 34199813]
UBA52+UBE2Z complex activates TRIM49B [SIGNOR; PMID 34199813]
UBB+UBE2A complex activates TRIM49B [SIGNOR; PMID 34199813]
UBB+UBE2B complex activates TRIM49B [SIGNOR; PMID 34199813]
UBB+UBE2C complex activates TRIM49B [SIGNOR; PMID 34199813]
UBB+UBE2D1 complex activates TRIM49B [SIGNOR; PMID 34199813]
UBB+UBE2D2 complex activates TRIM49B [SIGNOR; PMID 34199813]
UBB+UBE2D3 complex activates TRIM49B [SIGNOR; PMID 34199813]
UBB+UBE2D4 complex activates TRIM49B [SIGNOR; PMID 34199813]
UBB+UBE2E1 complex activates TRIM49B [SIGNOR; PMID 34199813]
UBB+UBE2E2 complex activates TRIM49B [SIGNOR; PMID 34199813]
UBB+UBE2E3 complex activates TRIM49B [SIGNOR; PMID 34199813]
UBB+UBE2G1 complex activates TRIM49B [SIGNOR; PMID 34199813]
UBB+UBE2G2 complex activates TRIM49B [SIGNOR; PMID 34199813]
UBB+UBE2H complex activates TRIM49B [SIGNOR; PMID 34199813]
UBB+UBE2I complex activates TRIM49B [SIGNOR; PMID 34199813]
UBB+UBE2J1 complex activates TRIM49B [SIGNOR; PMID 34199813]
UBB+UBE2J2 complex activates TRIM49B [SIGNOR; PMID 34199813]
UBB+UBE2K complex activates TRIM49B [SIGNOR; PMID 34199813]
UBB+UBE2L3 complex activates TRIM49B [SIGNOR; PMID 34199813]
UBB+UBE2L5 complex activates TRIM49B [SIGNOR; PMID 34199813]
UBB+UBE2L6 complex activates TRIM49B [SIGNOR; PMID 34199813]
UBB+UBE2M complex activates TRIM49B [SIGNOR; PMID 34199813]
UBB+UBE2N complex activates TRIM49B [SIGNOR; PMID 34199813]
UBB+UBE2NL complex activates TRIM49B [SIGNOR; PMID 34199813]
UBB+UBE2Q1 complex activates TRIM49B [SIGNOR; PMID 34199813]
UBB+UBE2Q2 complex activates TRIM49B [SIGNOR; PMID 34199813]
UBB+UBE2R2 complex activates TRIM49B [SIGNOR; PMID 34199813]
UBB+UBE2S complex activates TRIM49B [SIGNOR; PMID 34199813]
UBB+UBE2T complex activates TRIM49B [SIGNOR; PMID 34199813]
UBB+UBE2U complex activates TRIM49B [SIGNOR; PMID 34199813]
UBB+UBE2V1 complex activates TRIM49B [SIGNOR; PMID 34199813]
UBB+UBE2V2 complex activates TRIM49B [SIGNOR; PMID 34199813]
UBB+UBE2W complex activates TRIM49B [SIGNOR; PMID 34199813]
UBB+UBE2Z complex activates TRIM49B [SIGNOR; PMID 34199813]
UBC+UBE2A complex activates TRIM49B [SIGNOR; PMID 34199813]
UBC+UBE2B complex activates TRIM49B [SIGNOR; PMID 34199813]
UBC+UBE2C complex activates TRIM49B [SIGNOR; PMID 34199813]
UBC+UBE2D1 complex activates TRIM49B [SIGNOR; PMID 34199813]
UBC+UBE2D2 complex activates TRIM49B [SIGNOR; PMID 34199813]
UBC+UBE2D3 complex activates TRIM49B [SIGNOR; PMID 34199813]
UBC+UBE2D4 complex activates TRIM49B [SIGNOR; PMID 34199813]
UBC+UBE2E1 complex activates TRIM49B [SIGNOR; PMID 34199813]
UBC+UBE2E2 complex activates TRIM49B [SIGNOR; PMID 34199813]
UBC+UBE2E3 complex activates TRIM49B [SIGNOR; PMID 34199813]
UBC+UBE2G1 complex activates TRIM49B [SIGNOR; PMID 34199813]
UBC+UBE2G2 complex activates TRIM49B [SIGNOR; PMID 34199813]
UBC+UBE2H complex activates TRIM49B [SIGNOR; PMID 34199813]
UBC+UBE2I complex activates TRIM49B [SIGNOR; PMID 34199813]
UBC+UBE2J1 complex activates TRIM49B [SIGNOR; PMID 34199813]
UBC+UBE2J2 complex activates TRIM49B [SIGNOR; PMID 34199813]
UBC+UBE2K complex activates TRIM49B [SIGNOR; PMID 34199813]
UBC+UBE2L3 complex activates TRIM49B [SIGNOR; PMID 34199813]
UBC+UBE2L5 complex activates TRIM49B [SIGNOR; PMID 34199813]
UBC+UBE2L6 complex activates TRIM49B [SIGNOR; PMID 34199813]
UBC+UBE2M complex activates TRIM49B [SIGNOR; PMID 34199813]
UBC+UBE2N complex activates TRIM49B [SIGNOR; PMID 34199813]
UBC+UBE2NL complex activates TRIM49B [SIGNOR; PMID 34199813]
UBC+UBE2Q1 complex activates TRIM49B [SIGNOR; PMID 34199813]
UBC+UBE2Q2 complex activates TRIM49B [SIGNOR; PMID 34199813]
UBC+UBE2R2 complex activates TRIM49B [SIGNOR; PMID 34199813]
UBC+UBE2S complex activates TRIM49B [SIGNOR; PMID 34199813]
UBC+UBE2T complex activates TRIM49B [SIGNOR; PMID 34199813]
UBC+UBE2U complex activates TRIM49B [SIGNOR; PMID 34199813]
UBC+UBE2V1 complex activates TRIM49B [SIGNOR; PMID 34199813]
UBC+UBE2V2 complex activates TRIM49B [SIGNOR; PMID 34199813]
UBC+UBE2W complex activates TRIM49B [SIGNOR; PMID 34199813]
UBC+UBE2Z complex activates TRIM49B [SIGNOR; PMID 34199813]

Intercellular roles and location: intracellular